Pathway figure: Graphical representation of selected intracellular effects and induction of apoptosis in mammalian cells following internalization of Shiga toxin holotoxins (Stx)
Paper: Molecular Biology of Escherichia coli Shiga Toxins’ Effects on Mammalian Cells. Christian Menge. Toxins (Basel). 2020 May;12(5):345. PMC7290813, F7
Automatic matches of the figure's words to Homo sapiens gene names (unchecked): IL16, NLRP3, BAX, CAD, PAF1

Caption: Graphical representation of selected intracellular effects and induction of apoptosis in mammalian cells following internalization of Shiga toxin holotoxins (Stx). Upon binding to the Gb3/CD77 receptor, Stxs undergo receptor-mediated endocytosis and incorporation into the early endosomal pathway. Along the microtubule, the toxin reaches the trans-Golgi network and, by further retrograde transport, the endoplasmic reticulum (ER) and eventually the nucleus. In the ER, the A subunit of the holotoxin is cleaved and the A1 fragment is translocated into the cytosol. At the ribosomes, A1 fragments lead to depurination of 28S rRNA subsequently causing decreased ribosomal binding affinity to e(EF1), irreversible inactivation of ribosomes, and inhibition of protein synthesis (ribotoxic stress response). In the ER, A1 fragments induce the unfolded protein response (UPR) indicated by activation of ER stress markers (IRE-1, PERK, not shown). C/EBP homologous protein is induced, which acts pro-apoptotic as Bcl-2 is inhibited (not shown). The ribotoxic stress response is linked to NLRP3 inflammasome generation and IL-1β formation. Via nicotinamide dinucleotide (NAD), reactive oxygen species (ROS) initiate an increased Ca++ influx into the cytosol by opening NAD-dependent Ca++ channels. Intracellular, the calcium-dependent cysteine protease calpain is activated. Calpain can activate caspase-8 directly, yet many other targets of calpains are known like actin, caspases-3 and -9 (activation), and cleavage of the eukaryotic initiation factor 4G (eIF4G), resulting in inhibition of protein translation. Starting from caspase-8, a cascade of events is initiated encompassing activation of caspase-3 and caspase-6. The subsequent activation of signaling molecules/caspases is also subject to positive feedback loops (e.g., caspase-6 activating caspase-8, not depicted) and linked to the mitochondrial apoptotic pathway (caspase-9). The integrity of DNA is targeted via activation (lamin A, acinus, CAD) or inactivation of factors (PARP), or depurination by Stx A1 fragment. ROS and tBid cleavage are linked to depolarization of the mitochondrial membrane and Apaf-1/cytosolic cytochrome C-mediated caspase-9 activation. Stress-induced proteins like HSP70 inhibit activation of CAD. Dotted lines indicate fundamental cellular biology mechanisms not yet specifically linked to Stxs; for details and references see text.
